SynGO synapse annotation of Nlgn1
Organism: Rattus norvegicus
Type: Gene Ontology causal activity model
Rationale: Postsynaptic NLGN1; neuroligin 1 is a regulator of presynaptic assembly via presynaptic beta-neurexin. Fig.2: "Neuroligin Expression in HEK293 Cells Causes Accumulation of Synapsin in Axons" Fig.3: "Synaptic Vesicles Undergo Turnover at Contacts Formed with Neuroligin-Transfected HEK293 Cells" Fig.4: "Neuroligin-Expressing Cells Induce the Formation of Presynaptic Structures" Fig.7: "Soluble β-Neurexin Reduces Granule Cell-Induced Clustering of Synapsin in Pontine Axons". Experimental description: - Over-expressed NLGN1; neuroligin 1 is of rat species: "Murine neuroligin-1 and -2, and neurexin-1β cDNAs were cloned from purified cerebellar granule cells by RT-PCR. Primers were designed based upon the published rat sequences."
Gene products: Nlgn1

Annotated activities:
1. activity of Nlgn1 [PMID 10892652]
   part of: regulation of presynapse organization (occurs in cerebellum) [PMID 10892652]

2. activity of Nlgn1 [PMID 10892652]
   part of: regulation of presynapse organization (occurs in pons) [PMID 10892652]